YDL109C, putative lipase (Saccharomyces cerevisiae S288c)

Lipid-related gene in the LIPID MAPS Proteome Database (LMP007393). Gene ID 851449. UniProt Q12103.

Synonyms: -
Alternate names: putative lipase
EC Number: 3.1.-.-
Function: Involved in lipid metabolism. {ECO:0000269 PubMed:10341423}.
Similarity: Belongs to the putative lipase ROG1 family. {ECO:0000305}.
GO function: hydrolase activity, acting on ester bonds (IEA)
GO process: cellular lipid metabolic process (IMP); lipid catabolic process (IEA)
Domains: Alpha/Beta hydrolase fold; Domain of unknown function DUF676, lipase-like; Lipase YDL109c